Insulin receptor-related protein (gene INSRR, UniProt P14616, HMDBP01245, locus 1q21-q23); also called IR-related receptor, IRR, Insulin receptor-related protein alpha chain, Insulin receptor-related protein beta chain

Organism: Homo sapiens
Type: enzyme
EC: 2.7.10.1
Location: Membrane; Single-pass type I membrane protein
General function: Involved in transmembrane receptor protein tyrosine kinase activity
Specific function: This receptor probably binds an insulin related protein and has a tyrosine-protein kinase activity. It phosphorylates the insulin receptor substrates IRS-1 and IRS-2
Domains: Pkinase_Tyr (PF07714), Furin-like (PF00757), Recep_L_domain (PF01030), fn3 (PF00041)

Associated metabolites:
Adenosine triphosphate; ADP

Gene Ontology:
Component: cell part; integral to membrane; intrinsic to membrane; membrane part; membrane
Function: catalytic activity; transmembrane receptor protein tyrosine kinase activity; protein tyrosine kinase activity; protein kinase activity; nucleoside binding; purine nucleoside binding; binding; adenyl nucleotide binding; protein binding; adenyl ribonucleotide binding; atp binding; transferase activity; transferase activity, transferring phosphorus-containing groups; kinase activity
Process: enzyme linked receptor protein signaling pathway; transmembrane receptor protein tyrosine kinase signaling pathway; metabolic process; protein amino acid autophosphorylation; phosphate metabolic process; protein amino acid phosphorylation; phosphorylation; cell surface receptor linked signaling pathway; signaling pathway; signaling; cellular metabolic process; phosphorus metabolic process

References:
PMID 16710414, PMID 17344846, PMID 10226785, PMID 2768234